MNXR194638: reaction in the MetaNetX namespace

Reaction: 3 reduced [NADPH--hemoprotein reductase] + 3 O2 + cholest-4-en-3-one = 3 oxidized [NADPH--hemoprotein reductase] + (25S)-3-oxocholest-4-en-26-oate + 4 H2O
Not balanced or not checked.
Compounds:
- reduced [NADPH--hemoprotein reductase] (MNXM1090405; rheaG:11964)
- O2 (MNXM735438; chebi:15379), O2, charge 0, SMILES O=O
- cholest-4-en-3-one (MNXM973; chebi:16175), C27H44O, charge 0, SMILES CC(C)CCC[C@@H](C)[C@H]1CC[C@H]2[C@@H]3CCC4=CC(=O)CC[C@]4(C)[C@H]3CC[C@]12C
- oxidized [NADPH--hemoprotein reductase] (MNXM1090406; rheaG:11965)
- (25S)-3-oxocholest-4-en-26-oate (MNXM725965; chebi:71541), C27H41O3, charge -1, SMILES C[C@H](CCC[C@H](C)C(=O)[O-])[C@H]1CC[C@H]2[C@@H]3CCC4=CC(=O)CC[C@]4(C)[C@H]3CC[C@]12C
- H2O (WATER; mnx:WATER), H2O, charge 0, SMILES [H]O[H]

The same reaction in each source database:
- Rhea 66624: cholest-4-en-3-one + 3 reduced [NADPH--hemoprotein reductase] + 3 O2 = (25S)-3-oxocholest-4-en-26-oate + 3 oxidized [NADPH--hemoprotein reductase] + 4 H2O + 4 H(+)
